Pathway figure: SOS pathway activation and inhibition
Paper: Advancement of the 5-Amino-1-(Carbamoylmethyl)-1H-1,2,3-Triazole-4-Carboxamide Scaffold to Disarm the Bacterial SOS Response. Trevor Selwood, et al. Front Microbiol. 2018;9:2961. PMC6305444, F1
Candidate Homo sapiens genes, from OCR of the figure and alias matching: SOS1, SOS2, RAD51

Caption: SOS pathway activation and inhibition. At left, under non-stressed conditions the intact LexA dimer binds to the SOS promoter region and tightly represses SOS protein production. Upon DNA damage RecA binds to DNA fragments to form RecA∗ filaments that stimulate free LexA to undergo auto-proteolysis. Auto-proteolysis of LexA renders it unable to bind to the SOS promoters leading to expression of the effectors of the SOS pathway. These effectors promote DNA repair, accelerate gene transfer and mutagenesis, and contribute to virulence. At right, genetic inhibition of the SOS response has been shown to antagonize these antibiotic-evasion associated phenotypes and small molecule inhibition of the pathway is therefore a viable pathway for improving the efficacy of antibiotics or targeting virulence.
